AGAP2 (Homo sapiens): relations recorded in Comparative Toxicogenomics Database
This database curates links between chemicals and genes. Its gene-to-gene pairs are inferred by rule, often only because both genes are linked to the same chemical, so the cited papers may not show a direct effect.

AGAP2 is affected by Arsenic [PMID 25304211]; CGP 52608 [PMID 28238834]; acrylamide [PMID 32763439]; aflatoxin B1 [PMID 27153756]; aldehyde [PMID 25014914]; all-trans-retinoic acid [PMID 33167477]; atrazine [PMID 22378314]; benzo[a]pyrene [PMID 27901495]; bisphenol A [PMID 31601247]; butanal [PMID 26079696]; caffeine [PMID 35688186]; disodium selenite [PMID 18175754]; ethylparaben [PMID 37690743]; fulvestrant [PMID 31601247]; lead(0) [PMID 28903495]; ozone [PMID 35430440]; pentanal [PMID 26079696]; propanal [PMID 26079696]; rifampicin [PMID 24552687].
AGAP2 is in a complex with RORA.